MNXR161016: Phospholipase A2 (16:0/18:1(9Z)) (phosphatidylethanolamine)

Reaction: Phosphatidylethanolamine(16:0/18:1(9Z)) (MNXM1093848) + H2O (WATER) = (9Z)-octadecenoate (MNXM1364393) + 1-hexadecanoyl-sn-glycero-3-phosphoethanolamine (MNXM32511)
Not balanced or not checked.
Compounds:
- Phosphatidylethanolamine(16:0/18:1(9Z)) (MNXM1093848; biggM:pe1601819Z)
- H2O (WATER; mnx:WATER), H2O, charge 0, SMILES [H]O[H]
- (9Z)-octadecenoate (MNXM1364393; chebi:30823), C18H33O2, charge -1, SMILES CCCCCCCC/C=C\CCCCCCCC(=O)[O-]
- 1-hexadecanoyl-sn-glycero-3-phosphoethanolamine (MNXM32511; chebi:73004), C21H44NO7P, charge 0, SMILES CCCCCCCCCCCCCCCC(=O)OC[C@@H](O)COP(=O)([O-])OCC[NH3+]

The same reaction in each source database:
- BiGG PLA2PE_PALM_OLE_c (Phospholipase A2 (16:0/18:1(9Z)) (phosphatidylethanolamine)): H+ + Octadecenoate (n-C18:1) + 1-Acyl-sn-glycero-3-phosphoethanolamine (n-C16:0) = H2O H2O + Phosphatidylethanolamine(16:0/18:1(9Z))
